Pathway figure: Symbiosis mechanism between fungi and plants
Paper: Perspective and challenges of mycorrhizal symbiosis in orchid medicinal plants. Chunyan Leng, et al. Chin Herb Med. 2024 Apr;16(2). PMC11064572, F3
Candidate Homo sapiens genes, from OCR of the figure and alias matching: ALDH3A2, ATP5F1A, ORM1, MYC, RESF1, NPC1

Caption: Symbiosis mechanism between fungi and plants. (A) Fungi secrete bioactive signals such as Mycorrhizal factor (Myc factor) and plants secrete signaling factors such as strigolactone (SLs), flavonoids, which activate the common symbiotic signaling pathway (CSSP) in the host plant. (B) Hyphae infects plant cells. (C) Nutrient exchange between plants and fungi and related genes（TcAMT2: ammonium transporter; TcGS1: glutamine synthetase; TcAAT: amino acid transporter; GID1: gibberellin receptor; SvAMT1: ammonium transporter; tps: trehalose-6-phosphate synthase; NuBP: nucleotide-binding protein; DELLA, GA20ox: genes about the biosynthesis of gibberellin; CCaMK: calcium-and calmodulin-dependent protein kinase)
